Arntl: innate immunity interactions
Curated in InnateDB. Organism: Mus musculus.

- Mir155 interacts with Arntl (transcriptional regulation; Mir155 rna, Arntl dna). fluorescence technology, bone marrow macrophage, PMID 25995365